Organism: Arabidopsis thaliana
Assembly: Heterotetramer

Components:
1. myo-inositol hexakisphosphate (CHEBI:17401), 1 copy
2. zinc(2+) (CHEBI:29105), 3 copies
3. ASK14 (SKP1-like protein 14, UniProt O81057), 1 copy
4. TIR1 (Protein TRANSPORT INHIBITOR RESPONSE 1, UniProt Q570C0), 1 copy
5. RBX1A (RING-box protein 1a, UniProt Q940X7), 1 copy
6. CUL1 (Cullin-1, UniProt Q94AH6), 1 copy

Ligands: indole-3-acetic acid (IAA) (CHEBI:16411)
EC: 2.3.2.27
Evidence: biological system reconstruction evidence based on inference from background scientific knowledge used in manual assertion (ECO:0005547)
References: PMID 17410169, PMID 21554755

Complex: SCF(TIR1) ubiquitin ligase complex, variant CUL1-RBX1A-ASK14
Complex Portal accession: CPX-1527
Also called: CRL1 complex; Cullin-RING Ligase 1 complex; Cullin-RING ubiquitin Ligase 1 complex; Cullin-Really Interesting New Gene E3 Ligase 1; Cullin-RING E3 ubiquitin ligase 1; SCF-TIR1 ubiquitin-ligase complex

SCF-TIR1 is a member of the SCF (Skp1-Cullin-F-box) E3 ubiquitin ligase family, which catalyse the last step of ubiquitination cascade, promoting transfer of ubiquitin from an E2 enzyme to form a covalent bond with a substrate lysine. It perceives auxin signal and degrades Aux/IAA transcription repressors.

Properties: CUL1 is elongated and functions as a scaffold in the complex. ASK14 binds to the N-terminal region of CUL1 and acts as an adapter recruiting the F-box protein TIR1 which binds to indole-3-acetic acid (IAA) and the substrate, Aux/IAA transcription repressors. RBX1A binds to the C-terminal cullin-homology domain of CUL1 and recruits E2 enzyme. The leucine-rich repeat domain of TIR1 contains an inositol hexakisphosphate co-factor and recognizes auxin and the Aux/IAA polypeptide substrate through a single surface pocket. Anchored to the base of the TIR1 pocket, auxin binds to a partially promiscuous site. Docked on top of auxin, the Aux/IAA substrate peptide occupies the rest of the TIR1 pocket and completely encloses the hormone-binding site. By filling in a hydrophobic cavity at the protein interface, auxin enhances the TIR1-substrate interactions by acting as a molecular glue.

Gene Ontology: response to auxin (GO:0009733); SCF ubiquitin ligase complex (GO:0019005); auxin-activated signaling pathway (GO:0009734)